Organism: Homo sapiens

Receptors in cell-cell communication lists:
- GPR158 (Metabotropic glycine receptor): listed by ConnectomeDB2025; inferred from the human pair; PMID 28851741
- GPR37 (Prosaposin receptor GPR37): listed by ConnectomeDB2025; inferred from the human pair; PMID 34678058
- GPRC6A (G protein-coupled receptor family C group 6 member A): listed by ConnectomeDB2025; PMID 27673554

Ligand: BGLAP
Protein name: Osteocalcin